1'-[1,2-diacyl-sn-glycero-3-phospho],3'-[1-acyl-sn-glycero-3-phospho]-glycerol + dodecanoyl-CoA = 1'-[1,2-diacyl-sn-glycero-3-phospho],3'-[1-acyl,2-dodecanoyl-sn-glycero-3-phospho]-glycerol + CoA
Rhea reaction RHEA:37679

Participants:
- 1'-[1,2-diacyl-sn-glycero-3-phospho],3'-[1-acyl-sn-glycero-3-phospho]-glycerol [2-monolysocardiolipin(2−)]: CHEBI:64743; formula C12H17O16P2R3, charge -2; SMILES [1*]C(=O)OC[C@H](COP(=O)([O-])OCC(O)COP(=O)([O-])OC[C@H](O)COC([3*])=O)OC([2*])=O
- dodecanoyl-CoA [lauroyl-CoA(4−)]: CHEBI:57375; formula C33H54N7O17P3S, charge -4; SMILES CCCCCCCCCCCC(=O)SCCNC(=O)CCNC(=O)[C@H](O)C(C)(C)COP(=O)([O-])OP(=O)([O-])OC[C@H]1O[C@@H](n2cnc3c(N)ncnc32)[C@H](O)[C@@H]1OP(=O)([O-])[O-]
- 1'-[1,2-diacyl-sn-glycero-3-phospho],3'-[1-acyl,2-dodecanoyl-sn-glycero-3-phospho]-glycerol [2'-lauroylcardiolipin(2−)]: CHEBI:75203; formula C24H39O17P2R3, charge -2; SMILES *C(=O)OC[C@H](COP(=O)([O-])OCC(O)COP(=O)([O-])OC[C@@H](COC(*)=O)OC(=O)CCCCCCCCCCC)OC(*)=O
- CoA [coenzyme A(4−)]: CHEBI:57287; formula C21H32N7O16P3S, charge -4; SMILES CC(C)(COP(=O)([O-])OP(=O)([O-])OC[C@H]1O[C@@H](n2cnc3c(N)ncnc32)[C@H](O)[C@@H]1OP(=O)([O-])[O-])[C@@H](O)C(=O)NCCC(=O)NCCS
Reaction SMILES (left to right): [1*]C(=O)OC[C@H](COP(=O)([O-])OCC(O)COP(=O)([O-])OC[C@H](O)COC([3*])=O)OC([2*])=O.CCCCCCCCCCCC(=O)SCCNC(=O)CCNC(=O)[C@H](O)C(C)(C)COP(=O)([O-])OP(=O)([O-])OC[C@H]1O[C@@H](N2C=NC3=C2N=CN=C3N)[C@H](O)[C@@H]1OP(=O)([O-])[O-]>>*C(=O)OC[C@H](COP(=O)([O-])OCC(O)COP(=O)([O-])OC[C@@H](COC(*)=O)OC(=O)CCCCCCCCCCC)OC(*)=O.CC(C)(COP(=O)([O-])OP(=O)([O-])OC[C@H]1O[C@@H](N2C=NC3=C2N=CN=C3N)[C@H](O)[C@@H]1OP(=O)([O-])[O-])[C@@H](O)C(=O)NCCC(=O)NCCS
Status: approved, chemically balanced.
Specific form of: 1'-[1,2-diacyl-sn-glycero-3-phospho],3'-[1-acyl-sn-glycero-3-phospho]-glycerol + an acyl-CoA = a cardiolipin + CoA (RHEA:35839)

Enzymes curated in Swiss-Prot (4 proteins, 4 organisms):
- Mus musculus (Mouse): Lclat1, Lysocardiolipin acyltransferase 1 (Q3UN02; physiological direction left-to-right; experimental; PMID:15152008)
- Danio rerio (Zebrafish) (Brachydanio rerio): lclat1, Lysocardiolipin acyltransferase 1 (Q6NYV8; physiological direction left-to-right; by similarity)
- Gallus gallus (Chicken): LCLAT1, Lysocardiolipin acyltransferase 1 (Q5F3X0; physiological direction left-to-right; by similarity)
- Homo sapiens (Human): LCLAT1, Lysocardiolipin acyltransferase 1 (Q6UWP7; physiological direction left-to-right; by similarity)

Literature: PMID:15152008
